Microvasculature in the pathogenesis of inflammatory bowel disease
Multiple Pathogenic Roles of Microvasculature in Inflammatory Bowel Disease: A Jack of All Trades. Livija Deban, et al. Am J Pathol. 2008 Jun;172(6):1457-1466. PMC2408406, F1

The role of microvasculature in the pathogenesis of inflammatory bowel disease. 1. Leukocyte-endothelium interaction: The chronically inflamed endothelium displays enhanced leukocyte binding capacity and up-regulation of adhesion molecules. 2. Innate immunity: Pattern recognition receptors contribute to the activation of intestinal endothelium, increasing leukocyte adhesion and transmigration and contributing to the cytokine network of the gut mucosa. 3. Hypercoaguability: In IBD, a hypercoagulable state and a prothrombotic condition exist; in particular, the impairment of expression and function of the PC pathway and the overexpression of tissue factor suggest the biological importance of coagulation cascade and its alterations in intestinal inflammation. 4. Platelet activation: The intimate adherence of platelets to the endothelium is characteristic of IBD, and it is well established that platelets behave aberrantly in both UC and CD. 5. Endothelial dysfunction: Intrinsic alterations in the chronically inflamed and remodeled microcirculation underlie vascular dysfunction that seems to play a fundamental role in chronic, deregulated inflammation, which characterizes IBD. 6. Angiogenesis: The enhancement of angiogenesis in IBD highlights neovascularization as a major contributor to the initiation and perpetuation of chronic intestinal inflammation.

Candidate Homo sapiens genes, from OCR of the figure and alias matching: PC, CD40, TLR5, TLR4
